MNXR186415: reaction in the MetaNetX namespace

Reaction: (25R)-3beta-hydroxy-5-cholesten-26-al + H(+) + 2 Reduced-ferredoxins + O2 = (25R)-3beta-hydroxy-5-cholestenoate + 2 Oxidized-ferredoxins + H2O
Mass and charge balanced.
Compounds:
- (25R)-3beta-hydroxy-5-cholesten-26-al (MNXM146673; chebi:86096), C27H44O2, charge 0, SMILES C[C@H](CCC[C@@H](C)C=O)[C@H]1CC[C@H]2[C@@H]3CC=C4C[C@@H](O)CC[C@]4(C)[C@H]3CC[C@]12C
- H(+) (MNXM1; mnx:PROTON), H, charge 1, SMILES [H+]
- Reduced-ferredoxins (MNXM681091; seedM:cpd28082), Fe2S2*8, charge 5, SMILES [*][*][Fe+2]1([*][*])S[Fe+3]([*][*])([*][*])S1
- O2 (MNXM735438; chebi:15379), O2, charge 0, SMILES O=O
- (25R)-3beta-hydroxy-5-cholestenoate (MNXM46558; chebi:86098), C27H43O3, charge -1, SMILES C[C@H](CCC[C@@H](C)[C@H]1CC[C@H]2[C@@H]3CC=C4C[C@@H](O)CC[C@]4(C)[C@H]3CC[C@]12C)C(=O)[O-]
- Oxidized-ferredoxins (MNXM588581; seedM:cpd27757), Fe2S2*8, charge 6, SMILES [*][*][Fe+3]1([*][*])S[Fe+3]([*][*])([*][*])S1
- H2O (WATER; mnx:WATER), H2O, charge 0, SMILES [H]O[H]

The same reaction in each source database:
- ModelSEED rxn45645: O2 + H+ + 2 Reduced-ferredoxins + (25R)-26-oxocholesterol = H2O + 2 Oxidized-ferredoxins + (25R)-26-carboxycholesterol
